Chronic kidney disease
Key event 1603, AOP-Wiki

Level of organisation: Organ
Upstream events: Increased Sodium-sensitive hypertension

Part of:
- Binding of electrophilic chemicals to SH(thiol)-group of proteins and /or to seleno-proteins involved in protection against oxidative stress leads to chronic kidney disease (AOP 284, as adverse outcome)
- Hyperactivation of ACE/Ang-II/AT1R axis leading to chronic kidney disease (AOP 384, as adverse outcome)